Data on one enzyme class from the literature (BRENDA)

Dunn, Z.; Wever, W.; Economou, N.; Bowers, A.; Li, B. Enzymatic basis of "hybridity" in thiomarinol biosynthesis (2015), Angew. Chem. Int. Ed. Engl., 54, 5137-5141 .
Organisms: Pseudoalteromonas sp. SANK 73390
Natural substrates and products: ATP + marinolic acid C + CoA -> AMP + diphosphate + marinoloyl C-CoA; ATP + octanoic acid + CoA -> AMP + diphosphate + octanoyl-CoA; ATP + pseudomonic acid A + CoA -> AMP + diphosphate + pseuodomonoyl A-CoA; ATP + pseudomonic acid C + CoA -> AMP + diphosphate + pseudomonoyl C-CoA; at high enzyme concentration, TmlU is capable of activating acetic, octanoic, 2,4-dodecadienoic, and 2,4-decadienoic acids, albeit to a lesser extent
KM: 0.006 mM for pseudomonic acid C (pH not specified in the publication, temperature not specified in the publication)
kcat: 3.2 s-1 for pseudomonic acid C (pH not specified in the publication, temperature not specified in the publication)
Function: physiological function (TmlU acts as a CoA ligase that activates marinolic acid as its thioester before it is processed by the acetyltransferase HolE to catalyze the amidation. TmlU prefers complex acyl acids as substrates)
Cloning: expression in Escherichia coli
Application: synthesis (the pair acetyltransferase HolE/TmlU can readily ligate pseudomonic acid C to a variety of primary amines including 3-aminocoumarins, but is less effective with a series of aryl amines. An adjacent substrate carbonyl appears useful or important for recognition of the amine donor)

Murphy, A.; Gao, S.; Han, L.; Carobene, S.; Fukuda, D.; Song, Z.; Hothersall, J.; Cox, R.; Crosby, J.; Crump, M.; Thomas, C.; Willis, C.; Simpson, T. Biosynthesis of thiomarinol A and related metabolites of Pseudoalteromonas sp. SANK 73390 (2014), Chem. Sci., 5, 397-402 .
Organisms: Pseudoalteromonas sp. SANK 73390
Substrates and products: ATP + marinolic acid A + 6-amino[1,2]dithiolo[4,3-b]pyrrol-5(4H)-one -> AMP + diphosphate + thiomarinol A + ?
Function: physiological function (when TmlU is knocked out, the mutant strain produces marinolic acid A)

Enzyme: EC 6.2.1.60: marinolic acid-CoA ligase.
BRENDA pathways: octane oxidation
MetaCyc pathways: 6-gingerol analog biosynthesis (engineered); octane oxidation
Dunn 2015, Protein: tmlU (F8J3D9)
Dunn 2015, Names used: tmlU
Murphy 2014, Protein: tmlU (F8J3D9)